Keratan sulfate degradation in Homo sapiens
Subsystem of Swainston2016 - Reconstruction of human metabolic network (Recon 2.2) (BioModels MODEL1603150001), a genome-scale metabolic model of Homo sapiens. It holds 75 reactions and 11 genes.

reaction | equation | compartment | EC | gene rule | PMID
FUCASE2e: alpha-fucosidase, extracellular | water + keratan sulfate I => L-fucose + keratan sulfate I, degradation product 1 | extracellular space | 3.2.1.51 | FUCA2 [HGNC:4008] | 10460218, 11389735, 12604617, 2317201
FUCASE2ly: alpha-fucosidase, lysosomal | water + keratan sulfate I => L-fucose + keratan sulfate I, degradation product 1 | lysosome | 3.2.1.51 | FUCA1 [HGNC:4006] | 11870229, 1769200, 2803312, 2983333
GASNASE3ly: glycosylasparaginase, lysosomal | water + keratan sulfate I, degradation product 1 => protein-linked asparagine residue (N-glycosylation site) + keratan sulfate I, degradation product 2 | lysosome | 3.5.1.26 | AGA [HGNC:318] | 1703489, 2401370, 8002961
ENGASE3ly: endo-beta-N-acetylglucosaminidase, lysosomal | water + keratan sulfate I, degradation product 2 => aldehydo-N-acetyl-D-glucosamine + keratan sulfate I, degradation product 3 | lysosome | 3.2.1.96 | - | -
SIAASE2ly: sialidase, lysosomal | water + keratan sulfate I, degradation product 3 => N-acetylneuraminate + keratan sulfate I, degradation product 4 | lysosome | 3.2.1.18 | GALNS [HGNC:4122] and GLB1 [HGNC:4298] and NEU1 [HGNC:7758] and CTSA [HGNC:9251] | 11550799, 1755850, 1794986, 1953646, 2111707, 3143362, 39554, 7213753, 7575473, 8985184, 9020182, 9054950
S6TASE10ly: galactose-6-sulfate sulfatase, lysosomal | water + keratan sulfate I, degradation product 4 <=> proton + sulfate + keratan sulfate I, degradation product 5 | lysosome | 3.1.6.4 | GALNS [HGNC:4122] and GLB1 [HGNC:4298] and NEU1 [HGNC:7758] and CTSA [HGNC:9251] | 11550799, 1755850, 1794986, 1953646, 2111707, 3143362, 39554, 7213753, 7575473, 8985184, 9020182, 9054950
GALASE3ly: beta-galactosidase, lysosomal | 2 water + keratan sulfate I, degradation product 5 => 2 D-galactose + keratan sulfate I, degradation product 6 | lysosome | 3.2.1.23 | (GALNS [HGNC:4122] and GLB1 [HGNC:4298] and NEU1 [HGNC:7758] and CTSA [HGNC:9251]) or (GLB1 [HGNC:4298] and CTSA [HGNC:9251]) | 11550799, 1755850, 1794986, 1953646, 2111707, 3143362, 39554, 7213753, 7575473, 8985184, 9020182, 9054950
NACHEXA9ly: beta-N-acetylhexosaminidase A, lysosomal | 3 water + keratan sulfate I, degradation product 6 => proton + 2 aldehydo-N-acetyl-D-glucosamine + sulfate + keratan sulfate I, degradation product 8 | lysosome | - | (HEXA [HGNC:4878] and HEXB [HGNC:4879]) or HEXA [HGNC:4878] | 10336991, 11707436, 12706724, 8993162
GALASE4ly: beta-galactosidase, lysosomal | water + keratan sulfate I, degradation product 8 => D-galactose + keratan sulfate I, degradation product 9 | lysosome | 3.2.1.23 | (GALNS [HGNC:4122] and GLB1 [HGNC:4298] and NEU1 [HGNC:7758] and CTSA [HGNC:9251]) or (GLB1 [HGNC:4298] and CTSA [HGNC:9251]) | 11550799, 1755850, 1794986, 1953646, 2111707, 3143362, 39554, 7213753, 7575473, 8985184, 9020182, 9054950
NACHEXA10ly: beta-N-acetylhexosaminidase A, lysosomal | 2 water + keratan sulfate I, degradation product 9 => proton + aldehydo-N-acetyl-D-glucosamine + sulfate + keratan sulfate I, degradation product 11 | lysosome | - | (HEXA [HGNC:4878] and HEXB [HGNC:4879]) or HEXA [HGNC:4878] | 10336991, 11707436, 12706724, 8993162
GALASE5ly: beta-galactosidase, lysosomal | water + keratan sulfate I, degradation product 11 => D-galactose + keratan sulfate I, degradation product 12 | lysosome | 3.2.1.23 | (GALNS [HGNC:4122] and GLB1 [HGNC:4298] and NEU1 [HGNC:7758] and CTSA [HGNC:9251]) or (GLB1 [HGNC:4298] and CTSA [HGNC:9251]) | 11550799, 1755850, 1794986, 1953646, 2111707, 3143362, 39554, 7213753, 7575473, 8985184, 9020182, 9054950
NACHEXA11ly: beta-N-acetylhexosaminidase A, lysosomal | 2 water + keratan sulfate I, degradation product 12 => proton + aldehydo-N-acetyl-D-glucosamine + sulfate + keratan sulfate I, degradation product 14 | lysosome | - | (HEXA [HGNC:4878] and HEXB [HGNC:4879]) or HEXA [HGNC:4878] | 10336991, 11707436, 12706724, 8993162
GALASE6ly: beta-galactosidase, lysosomal | water + keratan sulfate I, degradation product 14 => D-galactose + keratan sulfate I, degradation product 15 | lysosome | 3.2.1.23 | (GALNS [HGNC:4122] and GLB1 [HGNC:4298] and NEU1 [HGNC:7758] and CTSA [HGNC:9251]) or (GLB1 [HGNC:4298] and CTSA [HGNC:9251]) | 11550799, 1755850, 1794986, 1953646, 2111707, 3143362, 39554, 7213753, 7575473, 8985184, 9020182, 9054950
NACHEXA12ly: beta-N-acetylhexosaminidase A, lysosomal | 2 water + keratan sulfate I, degradation product 15 => proton + aldehydo-N-acetyl-D-glucosamine + sulfate + keratan sulfate I, degradation product 17 | lysosome | - | (HEXA [HGNC:4878] and HEXB [HGNC:4879]) or HEXA [HGNC:4878] | 10336991, 11707436, 12706724, 8993162
GALASE7ly: beta-galactosidase, lysosomal | water + keratan sulfate I, degradation product 17 => D-galactose + keratan sulfate I, degradation product 18 | lysosome | 3.2.1.23 | (GALNS [HGNC:4122] and GLB1 [HGNC:4298] and NEU1 [HGNC:7758] and CTSA [HGNC:9251]) or (GLB1 [HGNC:4298] and CTSA [HGNC:9251]) | 11550799, 1755850, 1794986, 1953646, 2111707, 3143362, 39554, 7213753, 7575473, 8985184, 9020182, 9054950
NACHEXA13ly: beta-N-acetylhexosaminidase A, lysosomal | 2 water + keratan sulfate I, degradation product 18 => proton + aldehydo-N-acetyl-D-glucosamine + sulfate + keratan sulfate I, degradation product 20 | lysosome | - | (HEXA [HGNC:4878] and HEXB [HGNC:4879]) or HEXA [HGNC:4878] | 10336991, 11707436, 12706724, 8993162
GALASE8ly: beta-galactosidase, lysosomal | water + keratan sulfate I, degradation product 20 => D-galactose + keratan sulfate I, degradation product 21 | lysosome | 3.2.1.23 | (GALNS [HGNC:4122] and GLB1 [HGNC:4298] and NEU1 [HGNC:7758] and CTSA [HGNC:9251]) or (GLB1 [HGNC:4298] and CTSA [HGNC:9251]) | 11550799, 1755850, 1794986, 1953646, 2111707, 3143362, 39554, 7213753, 7575473, 8985184, 9020182, 9054950
NACHEXA14ly: beta-N-acetylhexosaminidase A, lysosomal | 2 water + keratan sulfate I, degradation product 21 => proton + aldehydo-N-acetyl-D-glucosamine + sulfate + keratan sulfate I, degradation product 23 | lysosome | - | (HEXA [HGNC:4878] and HEXB [HGNC:4879]) or HEXA [HGNC:4878] | 10336991, 11707436, 12706724, 8993162
GALASE9ly: beta-galactosidase, lysosomal | water + keratan sulfate I, degradation product 23 => D-galactose + keratan sulfate I, degradation product 24 | lysosome | 3.2.1.23 | (GALNS [HGNC:4122] and GLB1 [HGNC:4298] and NEU1 [HGNC:7758] and CTSA [HGNC:9251]) or (GLB1 [HGNC:4298] and CTSA [HGNC:9251]) | 11550799, 1755850, 1794986, 1953646, 2111707, 3143362, 39554, 7213753, 7575473, 8985184, 9020182, 9054950
NACHEXA15ly: beta-N-acetylhexosaminidase A, lysosomal | 2 water + keratan sulfate I, degradation product 24 => proton + aldehydo-N-acetyl-D-glucosamine + sulfate + keratan sulfate I, degradation product 26 | lysosome | - | (HEXA [HGNC:4878] and HEXB [HGNC:4879]) or HEXA [HGNC:4878] | 10336991, 11707436, 12706724, 8993162
GALASE10ly: beta-galactosidase, lysosomal | water + keratan sulfate I, degradation product 26 => D-galactose + keratan sulfate I, degradation product 27 | lysosome | 3.2.1.23 | (GALNS [HGNC:4122] and GLB1 [HGNC:4298] and NEU1 [HGNC:7758] and CTSA [HGNC:9251]) or (GLB1 [HGNC:4298] and CTSA [HGNC:9251]) | 11550799, 1755850, 1794986, 1953646, 2111707, 3143362, 39554, 7213753, 7575473, 8985184, 9020182, 9054950
NACHEXA16ly: beta-N-acetylhexosaminidase A, lysosomal | 2 water + keratan sulfate I, degradation product 27 => proton + aldehydo-N-acetyl-D-glucosamine + sulfate + keratan sulfate I, degradation product 29 | lysosome | - | (HEXA [HGNC:4878] and HEXB [HGNC:4879]) or HEXA [HGNC:4878] | 10336991, 11707436, 12706724, 8993162
GALASE11ly: beta-galactosidase, lysosomal | water + keratan sulfate I, degradation product 29 => D-galactose + keratan sulfate I, degradation product 30 | lysosome | 3.2.1.23 | (GALNS [HGNC:4122] and GLB1 [HGNC:4298] and NEU1 [HGNC:7758] and CTSA [HGNC:9251]) or (GLB1 [HGNC:4298] and CTSA [HGNC:9251]) | 11550799, 1755850, 1794986, 1953646, 2111707, 3143362, 39554, 7213753, 7575473, 8985184, 9020182, 9054950
NACHEXA17ly: beta-N-acetylhexosaminidase A, lysosomal | 2 water + keratan sulfate I, degradation product 30 => proton + aldehydo-N-acetyl-D-glucosamine + sulfate + keratan sulfate I, degradation product 32 | lysosome | - | (HEXA [HGNC:4878] and HEXB [HGNC:4879]) or HEXA [HGNC:4878] | 10336991, 11707436, 12706724, 8993162
GALASE12ly: beta-galactosidase, lysosomal | water + keratan sulfate I, degradation product 32 => D-galactose + keratan sulfate I, degradation product 33 | lysosome | 3.2.1.23 | (GALNS [HGNC:4122] and GLB1 [HGNC:4298] and NEU1 [HGNC:7758] and CTSA [HGNC:9251]) or (GLB1 [HGNC:4298] and CTSA [HGNC:9251]) | 11550799, 1755850, 1794986, 1953646, 2111707, 3143362, 39554, 7213753, 7575473, 8985184, 9020182, 9054950
NACHEXA18ly: beta-N-acetylhexosaminidase A, lysosomal | 2 water + keratan sulfate I, degradation product 33 => proton + aldehydo-N-acetyl-D-glucosamine + sulfate + keratan sulfate I, degradation product 35 | lysosome | - | (HEXA [HGNC:4878] and HEXB [HGNC:4879]) or HEXA [HGNC:4878] | 10336991, 11707436, 12706724, 8993162
GALASE13ly: beta-galactosidase, lysosomal | water + keratan sulfate I, degradation product 35 => D-galactose + keratan sulfate I, degradation product 36 | lysosome | 3.2.1.23 | (GALNS [HGNC:4122] and GLB1 [HGNC:4298] and NEU1 [HGNC:7758] and CTSA [HGNC:9251]) or (GLB1 [HGNC:4298] and CTSA [HGNC:9251]) | 11550799, 1755850, 1794986, 1953646, 2111707, 3143362, 39554, 7213753, 7575473, 8985184, 9020182, 9054950
NACHEXA19ly: beta-N-acetylhexosaminidase A, lysosomal | 2 water + keratan sulfate I, degradation product 36 => proton + aldehydo-N-acetyl-D-glucosamine + sulfate + keratan sulfate I, degradation product 38 | lysosome | - | (HEXA [HGNC:4878] and HEXB [HGNC:4879]) or HEXA [HGNC:4878] | 10336991, 11707436, 12706724, 8993162
GALASE14ly: beta-galactosidase, lysosomal | water + keratan sulfate I, degradation product 38 => D-galactose + keratan sulfate I, degradation product 39 | lysosome | 3.2.1.23 | (GALNS [HGNC:4122] and GLB1 [HGNC:4298] and NEU1 [HGNC:7758] and CTSA [HGNC:9251]) or (GLB1 [HGNC:4298] and CTSA [HGNC:9251]) | 11550799, 1755850, 1794986, 1953646, 2111707, 3143362, 39554, 7213753, 7575473, 8985184, 9020182, 9054950
NACHEX21ly: beta-N-acetylhexosaminidase, lysosomal | water + keratan sulfate I, degradation product 39 => aldehydo-N-acetyl-D-glucosamine + keratan sulfate I, degradation product 40 | lysosome | 3.2.1.52 | (HEXA [HGNC:4878] and HEXB [HGNC:4879]) or HEXA [HGNC:4878] or HEXB [HGNC:4879] | 10336991, 11707436, 12706724, 8993162
GALASE15ly: beta-galactosidase, lysosomal | water + keratan sulfate I, degradation product 40 => D-galactose + keratan sulfate I, degradation product 41 | lysosome | 3.2.1.23 | (GALNS [HGNC:4122] and GLB1 [HGNC:4298] and NEU1 [HGNC:7758] and CTSA [HGNC:9251]) or (GLB1 [HGNC:4298] and CTSA [HGNC:9251]) | 11550799, 1755850, 1794986, 1953646, 2111707, 3143362, 39554, 7213753, 7575473, 8985184, 9020182, 9054950
NACHEX22ly: beta-N-acetylhexosaminidase, lysosomal | water + keratan sulfate I, degradation product 41 => (alpha-D-mannosyl)2-beta-D-mannosyl-N-acetylglucosamine + aldehydo-N-acetyl-D-glucosamine | lysosome | 3.2.1.52 | (HEXA [HGNC:4878] and HEXB [HGNC:4879]) or HEXA [HGNC:4878] or HEXB [HGNC:4879] | 10336991, 11707436, 12706724, 8993162
S6TASE11ly: N-acetylglucosamine-6-sulfatase, lysosomal | water + keratan sulfate I, degradation product 6 <=> proton + sulfate + keratan sulfate I, degradation product 7 | lysosome | 3.1.6.14 | GNS [HGNC:4422] | 3196333, 3689314, 3689315
NACHEX10ly: beta-N-acetylhexosaminidase, lysosomal | 2 water + keratan sulfate I, degradation product 7 => 2 aldehydo-N-acetyl-D-glucosamine + keratan sulfate I, degradation product 8 | lysosome | 3.2.1.52 | (HEXA [HGNC:4878] and HEXB [HGNC:4879]) or HEXA [HGNC:4878] or HEXB [HGNC:4879] | 10336991, 11707436, 12706724, 8993162
S6TASE12ly: N-acetylglucosamine-6-sulfatase, lysosomal | water + keratan sulfate I, degradation product 9 <=> proton + sulfate + keratan sulfate I, degradation product 10 | lysosome | 3.1.6.14 | GNS [HGNC:4422] | 3196333, 3689314, 3689315
NACHEX11ly: beta-N-acetylhexosaminidase, lysosomal | water + keratan sulfate I, degradation product 10 => aldehydo-N-acetyl-D-glucosamine + keratan sulfate I, degradation product 11 | lysosome | 3.2.1.52 | (HEXA [HGNC:4878] and HEXB [HGNC:4879]) or HEXA [HGNC:4878] or HEXB [HGNC:4879] | 10336991, 11707436, 12706724, 8993162
S6TASE13ly: N-acetylglucosamine-6-sulfatase, lysosomal | water + keratan sulfate I, degradation product 12 <=> proton + sulfate + keratan sulfate I, degradation product 13 | lysosome | 3.1.6.14 | GNS [HGNC:4422] | 3196333, 3689314, 3689315
NACHEX12ly: beta-N-acetylhexosaminidase, lysosomal | water + keratan sulfate I, degradation product 13 => aldehydo-N-acetyl-D-glucosamine + keratan sulfate I, degradation product 14 | lysosome | 3.2.1.52 | (HEXA [HGNC:4878] and HEXB [HGNC:4879]) or HEXA [HGNC:4878] or HEXB [HGNC:4879] | 10336991, 11707436, 12706724, 8993162
S6TASE14ly: N-acetylglucosamine-6-sulfatase, lysosomal | water + keratan sulfate I, degradation product 15 <=> proton + sulfate + keratan sulfate I, degradation product 16 | lysosome | 3.1.6.14 | GNS [HGNC:4422] | 3196333, 3689314, 3689315
NACHEX13ly: beta-N-acetylhexosaminidase, lysosomal | water + keratan sulfate I, degradation product 16 => aldehydo-N-acetyl-D-glucosamine + keratan sulfate I, degradation product 17 | lysosome | 3.2.1.52 | (HEXA [HGNC:4878] and HEXB [HGNC:4879]) or HEXA [HGNC:4878] or HEXB [HGNC:4879] | 10336991, 11707436, 12706724, 8993162
S6TASE15ly: N-acetylglucosamine-6-sulfatase, lysosomal | water + keratan sulfate I, degradation product 18 <=> proton + sulfate + keratan sulfate I, degradation product 19 | lysosome | 3.1.6.14 | GNS [HGNC:4422] | 3196333, 3689314, 3689315
NACHEX14ly: beta-N-acetylhexosaminidase, lysosomal | water + keratan sulfate I, degradation product 19 => aldehydo-N-acetyl-D-glucosamine + keratan sulfate I, degradation product 20 | lysosome | 3.2.1.52 | (HEXA [HGNC:4878] and HEXB [HGNC:4879]) or HEXA [HGNC:4878] or HEXB [HGNC:4879] | 10336991, 11707436, 12706724, 8993162
S6TASE16ly: N-acetylglucosamine-6-sulfatase, lysosomal | water + keratan sulfate I, degradation product 21 <=> proton + sulfate + keratan sulfate I, degradation product 22 | lysosome | 3.1.6.14 | GNS [HGNC:4422] | 3196333, 3689314, 3689315
NACHEX15ly: beta-N-acetylhexosaminidase, lysosomal | water + keratan sulfate I, degradation product 22 => aldehydo-N-acetyl-D-glucosamine + keratan sulfate I, degradation product 23 | lysosome | 3.2.1.52 | (HEXA [HGNC:4878] and HEXB [HGNC:4879]) or HEXA [HGNC:4878] or HEXB [HGNC:4879] | 10336991, 11707436, 12706724, 8993162
S6TASE17ly: N-acetylglucosamine-6-sulfatase, lysosomal | water + keratan sulfate I, degradation product 24 <=> proton + sulfate + keratan sulfate I, degradation product 25 | lysosome | 3.1.6.14 | GNS [HGNC:4422] | 3196333, 3689314, 3689315
NACHEX16ly: beta-N-acetylhexosaminidase, lysosomal | water + keratan sulfate I, degradation product 25 => aldehydo-N-acetyl-D-glucosamine + keratan sulfate I, degradation product 26 | lysosome | 3.2.1.52 | (HEXA [HGNC:4878] and HEXB [HGNC:4879]) or HEXA [HGNC:4878] or HEXB [HGNC:4879] | 10336991, 11707436, 12706724, 8993162
S6TASE18ly: N-acetylglucosamine-6-sulfatase, lysosomal | water + keratan sulfate I, degradation product 27 <=> proton + sulfate + keratan sulfate I, degradation product 28 | lysosome | 3.1.6.14 | GNS [HGNC:4422] | 3196333, 3689314, 3689315
NACHEX17ly: beta-N-acetylhexosaminidase, lysosomal | water + keratan sulfate I, degradation product 28 => aldehydo-N-acetyl-D-glucosamine + keratan sulfate I, degradation product 29 | lysosome | 3.2.1.52 | (HEXA [HGNC:4878] and HEXB [HGNC:4879]) or HEXA [HGNC:4878] or HEXB [HGNC:4879] | 10336991, 11707436, 12706724, 8993162
S6TASE19ly: N-acetylglucosamine-6-sulfatase, lysosomal | water + keratan sulfate I, degradation product 30 <=> proton + sulfate + keratan sulfate I, degradation product 31 | lysosome | 3.1.6.14 | GNS [HGNC:4422] | 3196333, 3689314, 3689315
NACHEX18ly: beta-N-acetylhexosaminidase, lysosomal | water + keratan sulfate I, degradation product 31 => aldehydo-N-acetyl-D-glucosamine + keratan sulfate I, degradation product 32 | lysosome | 3.2.1.52 | (HEXA [HGNC:4878] and HEXB [HGNC:4879]) or HEXA [HGNC:4878] or HEXB [HGNC:4879] | 10336991, 11707436, 12706724, 8993162
S6TASE20ly: N-acetylglucosamine-6-sulfatase, lysosomal | water + keratan sulfate I, degradation product 33 <=> proton + sulfate + keratan sulfate I, degradation product 34 | lysosome | 3.1.6.14 | GNS [HGNC:4422] | 3196333, 3689314, 3689315
NACHEX19ly: beta-N-acetylhexosaminidase, lysosomal | water + keratan sulfate I, degradation product 34 => aldehydo-N-acetyl-D-glucosamine + keratan sulfate I, degradation product 35 | lysosome | 3.2.1.52 | (HEXA [HGNC:4878] and HEXB [HGNC:4879]) or HEXA [HGNC:4878] or HEXB [HGNC:4879] | 10336991, 11707436, 12706724, 8993162
S6TASE21ly: N-acetylglucosamine-6-sulfatase, lysosomal | water + keratan sulfate I, degradation product 36 <=> proton + sulfate + keratan sulfate I, degradation product 37 | lysosome | 3.1.6.14 | GNS [HGNC:4422] | 3196333, 3689314, 3689315
NACHEX20ly: beta-N-acetylhexosaminidase, lysosomal | water + keratan sulfate I, degradation product 37 => aldehydo-N-acetyl-D-glucosamine + keratan sulfate I, degradation product 38 | lysosome | 3.2.1.52 | (HEXA [HGNC:4878] and HEXB [HGNC:4879]) or HEXA [HGNC:4878] or HEXB [HGNC:4879] | 10336991, 11707436, 12706724, 8993162
S6TASE22ly: galactose-6-sulfate sulfatase, lysosomal | water + keratan sulfate II (core 2-linked), degradation product 1 <=> proton + sulfate + keratan sulfate II (core 2-linked), degradation product 2 | lysosome | 3.1.6.4 | GALNS [HGNC:4122] and GLB1 [HGNC:4298] and NEU1 [HGNC:7758] and CTSA [HGNC:9251] | 11550799, 1755850, 1794986, 1953646, 2111707, 3143362, 39554, 7213753, 7575473, 8985184, 9020182, 9054950
GALASE16ly: beta-galactosidase, lysosomal | 2 water + keratan sulfate II (core 2-linked), degradation product 2 => 2 D-galactose + keratan sulfate II (core 2-linked), degradation product 3 | lysosome | 3.2.1.23 | (GALNS [HGNC:4122] and GLB1 [HGNC:4298] and NEU1 [HGNC:7758] and CTSA [HGNC:9251]) or (GLB1 [HGNC:4298] and CTSA [HGNC:9251]) | 11550799, 1755850, 1794986, 1953646, 2111707, 3143362, 39554, 7213753, 7575473, 8985184, 9020182, 9054950
NACHEXA20ly: beta-N-acetylhexosaminidase A, lysosomal | 2 water + keratan sulfate II (core 2-linked), degradation product 3 => proton + aldehydo-N-acetyl-D-glucosamine + sulfate + keratan sulfate II (core 2-linked), degradation product 5 | lysosome | - | (HEXA [HGNC:4878] and HEXB [HGNC:4879]) or HEXA [HGNC:4878] | 10336991, 11707436, 12706724, 8993162
GALASE17ly: beta-galactosidase, lysosomal | water + keratan sulfate II (core 2-linked), degradation product 5 => D-galactose + keratan sulfate II (core 2-linked), degradation product 6 | lysosome | 3.2.1.23 | (GALNS [HGNC:4122] and GLB1 [HGNC:4298] and NEU1 [HGNC:7758] and CTSA [HGNC:9251]) or (GLB1 [HGNC:4298] and CTSA [HGNC:9251]) | 11550799, 1755850, 1794986, 1953646, 2111707, 3143362, 39554, 7213753, 7575473, 8985184, 9020182, 9054950
NACHEXA21ly: beta-N-acetylhexosaminidase A, lysosomal | 2 water + keratan sulfate II (core 2-linked), degradation product 6 => proton + aldehydo-N-acetyl-D-glucosamine + sulfate + keratan sulfate II (core 2-linked), degradation product 8 | lysosome | - | (HEXA [HGNC:4878] and HEXB [HGNC:4879]) or HEXA [HGNC:4878] | 10336991, 11707436, 12706724, 8993162
GALASE18ly: beta-galactosidase, lysosomal | water + keratan sulfate II (core 2-linked), degradation product 8 => D-galactose + keratan sulfate II (core 2-linked), degradation product 9 | lysosome | 3.2.1.23 | (GALNS [HGNC:4122] and GLB1 [HGNC:4298] and NEU1 [HGNC:7758] and CTSA [HGNC:9251]) or (GLB1 [HGNC:4298] and CTSA [HGNC:9251]) | 11550799, 1755850, 1794986, 1953646, 2111707, 3143362, 39554, 7213753, 7575473, 8985184, 9020182, 9054950
NACHEX25ly: beta-N-acetylhexosaminidase, lysosomal | water + keratan sulfate II (core 2-linked), degradation product 9 => aldehydo-N-acetyl-D-glucosamine + F1alpha | lysosome | 3.2.1.52 | (HEXA [HGNC:4878] and HEXB [HGNC:4879]) or HEXA [HGNC:4878] or HEXB [HGNC:4879] | 10336991, 11707436, 12706724, 8993162
GALASE19ly: beta-galactosidase, lysosomal | water + F1alpha => D-galactose + Core 6 | lysosome | 3.2.1.18 | (GALNS [HGNC:4122] and GLB1 [HGNC:4298] and NEU1 [HGNC:7758] and CTSA [HGNC:9251]) or (GLB1 [HGNC:4298] and CTSA [HGNC:9251]) | 11550799, 1755850, 1794986, 1953646, 2111707, 3143362, 39554, 7213753, 7575473, 8985184, 9020182, 9054950
NAGLCAly: N-acetylglucosaminidase, lysosomal | water + Core 6 => aldehydo-N-acetyl-D-glucosamine + Tn antigen | lysosome | - | - | -
NAGA2ly: N-acetylgalactosaminidase, alpha- | proton + 0.2 Tn antigen + UDP(3-) => protein-linked serine or threonine residue (O-glycosylation site) + UDP-N-acetyl-D-galactosamine(2-) | lysosome | 3.2.1.49 | NAGA [HGNC:7631] | 2174888, 2551294
S6TASE23ly: N-acetylglucosamine-6-sulfatase, lysosomal | water + keratan sulfate II (core 2-linked), degradation product 3 <=> proton + sulfate + keratan sulfate II (core 2-linked), degradation product 4 | lysosome | 3.1.6.14 | GNS [HGNC:4422] | 3196333, 3689314, 3689315
NACHEX23ly: beta-N-acetylhexosaminidase, lysosomal | water + keratan sulfate II (core 2-linked), degradation product 4 => aldehydo-N-acetyl-D-glucosamine + keratan sulfate II (core 2-linked), degradation product 5 | lysosome | 3.2.1.52 | (HEXA [HGNC:4878] and HEXB [HGNC:4879]) or HEXA [HGNC:4878] or HEXB [HGNC:4879] | 10336991, 11707436, 12706724, 8993162
S6TASE24ly: N-acetylglucosamine-6-sulfatase, lysosomal | water + keratan sulfate II (core 2-linked), degradation product 6 <=> proton + sulfate + keratan sulfate II (core 2-linked), degradation product 7 | lysosome | 3.1.6.14 | GNS [HGNC:4422] | 3196333, 3689314, 3689315
NACHEX24ly: beta-N-acetylhexosaminidase, lysosomal | water + keratan sulfate II (core 2-linked), degradation product 7 => aldehydo-N-acetyl-D-glucosamine + keratan sulfate II (core 2-linked), degradation product 8 | lysosome | 3.2.1.52 | (HEXA [HGNC:4878] and HEXB [HGNC:4879]) or HEXA [HGNC:4878] or HEXB [HGNC:4879] | 10336991, 11707436, 12706724, 8993162
S6TASE25ly: galactose-6-sulfate sulfatase, lysosomal | water + keratan sulfate II (core 4-linked), degradation product 1 <=> proton + sulfate + keratan sulfate II (core 4-linked), degradation product 2 | lysosome | 3.1.6.4 | GALNS [HGNC:4122] and GLB1 [HGNC:4298] and NEU1 [HGNC:7758] and CTSA [HGNC:9251] | 11550799, 1755850, 1794986, 1953646, 2111707, 3143362, 39554, 7213753, 7575473, 8985184, 9020182, 9054950
GALASE20ly: beta-galactosidase, lysosomal | 2 water + keratan sulfate II (core 4-linked), degradation product 2 => 2 D-galactose + keratan sulfate II (core 4-linked), degradation product 3 | lysosome | 3.2.1.23 | (GALNS [HGNC:4122] and GLB1 [HGNC:4298] and NEU1 [HGNC:7758] and CTSA [HGNC:9251]) or (GLB1 [HGNC:4298] and CTSA [HGNC:9251]) | 11550799, 1755850, 1794986, 1953646, 2111707, 3143362, 39554, 7213753, 7575473, 8985184, 9020182, 9054950
NACHEXA22ly: beta-N-acetylhexosaminidase A, lysosomal | 3 water + keratan sulfate II (core 4-linked), degradation product 3 => proton + 2 aldehydo-N-acetyl-D-glucosamine + sulfate + keratan sulfate II (core 2-linked), degradation product 5 | lysosome | - | (HEXA [HGNC:4878] and HEXB [HGNC:4879]) or HEXA [HGNC:4878] | 10336991, 11707436, 12706724, 8993162
S6TASE26ly: N-acetylglucosamine-6-sulfatase, lysosomal | water + keratan sulfate II (core 4-linked), degradation product 3 <=> proton + sulfate + keratan sulfate II (core 4-linked), degradation product 4 | lysosome | 3.1.6.14 | GNS [HGNC:4422] | 3196333, 3689314, 3689315
NACHEX26ly: beta-N-acetylhexosaminidase, lysosomal | 2 water + keratan sulfate II (core 4-linked), degradation product 4 => 2 aldehydo-N-acetyl-D-glucosamine + keratan sulfate II (core 2-linked), degradation product 5 | lysosome | 3.2.1.52 | (HEXA [HGNC:4878] and HEXB [HGNC:4879]) or HEXA [HGNC:4878] or HEXB [HGNC:4879] | 10336991, 11707436, 12706724, 8993162
SIAASE3ly: sialidase, lysosomal | water + keratan sulfate II (core 2-linked) => N-acetylneuraminate + keratan sulfate II (core 2-linked), degradation product 1 | lysosome | 3.2.1.18 | GALNS [HGNC:4122] and GLB1 [HGNC:4298] and NEU1 [HGNC:7758] and CTSA [HGNC:9251] | 11550799, 1755850, 1794986, 1953646, 2111707, 3143362, 39554, 7213753, 7575473, 8985184, 9020182, 9054950
SIAASE4ly: sialidase, lysosomal | water + keratan sulfate II (core 4-linked) => N-acetylneuraminate + keratan sulfate II (core 4-linked), degradation product 1 | lysosome | 3.2.1.18 | GALNS [HGNC:4122] and GLB1 [HGNC:4298] and NEU1 [HGNC:7758] and CTSA [HGNC:9251] | 11550799, 1755850, 1794986, 1953646, 2111707, 3143362, 39554, 7213753, 7575473, 8985184, 9020182, 9054950